Fatty acid beta-oxidation in Vibrio atlanticus (strain LGP32) (Vibrio splendidus (strain Mel32))

Class: Lipid metabolism

Member: Fatty acid oxidation complex subunit alpha, gene fadB (VS_0041), UniProt B7VGL4, EC 4.2.1.17, 5.1.2.3, 5.3.3.8, 1.1.1.35
  a (3S)-3-hydroxyacyl-CoA + NAD(+) = a 3-oxoacyl-CoA + NADH + H(+) [RHEA:22432]
  a (3S)-3-hydroxyacyl-CoA = a (2E)-enoyl-CoA + H2O [RHEA:16105]
  a 4-saturated-(3S)-3-hydroxyacyl-CoA = a (3E)-enoyl-CoA + H2O [RHEA:20724]
  (3S)-3-hydroxybutanoyl-CoA = (3R)-3-hydroxybutanoyl-CoA [RHEA:21760]
  a (3Z)-enoyl-CoA = a 4-saturated (2E)-enoyl-CoA [RHEA:45900]
  a (3E)-enoyl-CoA = a 4-saturated (2E)-enoyl-CoA [RHEA:45228]
  Function: Involved in the aerobic and anaerobic degradation of long-chain fatty acids via beta-oxidation cycle. Catalyzes the formation of 3-oxoacyl-CoA from enoyl-CoA via L-3-hydroxyacyl-CoA. It can also use D-3-hydroxyacyl-CoA and cis-3-enoyl-CoA as substrate.
  Evidence for the pathway: by sequence model
